Reaction: 11-oxo-beta-amyrin,[reduced NADPH---hemoprotein reductase]:oxygen oxidoreductase (30-hydroxylating)
KEGG reaction R10316

## Equation
11-Oxo-beta-amyrin + 3 Oxygen + 3 [Reduced NADPH---hemoprotein reductase] <=> Glycyrrhetinate + 3 [Oxidized NADPH---hemoprotein reductase] + 4 H2O

## Compounds
* H2O (C00001, H2O)
* Oxygen (C00007, O2)
* Glycyrrhetinate (C02283, C30H46O4)
* [Reduced NADPH---hemoprotein reductase] (C03024)
* [Oxidized NADPH---hemoprotein reductase] (C03161)
* 11-Oxo-beta-amyrin (C19943, C30H48O2)

## Substrate-product pairs
* Glycyrrhetinate / 11-Oxo-beta-amyrin (RC01952)

## Enzymes
* 11-oxo-beta-amyrin 30-oxidase (EC 1.14.14.115)
* Transferred to (EC 1.14.13.173)

## Comment
* three-step reaction (see R10313+R10314+R10315)

## Cross-references
* RHEA: 35502
